MNXR191785: reaction in the MetaNetX namespace

Reaction: NADH (MNXM10) + D-ribulose 5-phosphate (MNXM145) + H(+) (MNXM1) = 1-deoxy-D-xylulose 5-phosphate (MNXM622) + NAD(+) (MNXM8) + H2O (WATER)
Mass and charge balanced.
Compounds:
- NADH (MNXM10; chebi:57945), C21H27N7O14P2, charge -2, SMILES NC(=O)C1=CN([C@@H]2O[C@H](COP(=O)([O-])OP(=O)([O-])OC[C@H]3O[C@@H](N4C=NC5=C4N=CN=C5N)[C@H](O)[C@@H]3O)[C@@H](O)[C@H]2O)C=CC1
- D-ribulose 5-phosphate (MNXM145; chebi:58121), C5H9O8P, charge -2, SMILES O=C(CO)[C@H](O)[C@H](O)COP(=O)([O-])[O-]
- H(+) (MNXM1; mnx:PROTON), H, charge 1, SMILES [H+]
- 1-deoxy-D-xylulose 5-phosphate (MNXM622; chebi:57792), C5H9O7P, charge -2, SMILES CC(=O)[C@@H](O)[C@H](O)COP(=O)([O-])[O-]
- NAD(+) (MNXM8; chebi:57540), C21H26N7O14P2, charge -1, SMILES NC(=O)C1=CC=C[N+]([C@@H]2O[C@H](COP(=O)([O-])OP(=O)([O-])OC[C@H]3O[C@@H](N4C=NC5=C4N=CN=C5N)[C@H](O)[C@@H]3O)[C@@H](O)[C@H]2O)=C1
- H2O (WATER; mnx:WATER), H2O, charge 0, SMILES [H]O[H]

The same reaction in each source database:
- ModelSEED rxn43627: H2O + NAD + 1-deoxy-D-xylulose5-phosphate = NADH + H+ + D-Ribulose5-phosphate
